ZNF169 (Homo sapiens): relations recorded in Comparative Toxicogenomics Database

ZNF169 is affected by Arsenic [PMID 25304211]; acrylamide [PMID 32763439]; benzo[a]pyrene [PMID 27901495]; bisphenol A [PMID 31601247].